Text mining of the figure suggests these Homo sapiens genes: E2F8, KITLG, MOGS, E2F4, FBXL17, E2F5, E2F6, E2F2, E2F1, E2F3, E2F7

Caption: Overview of male gametophyte development in arabidopsis (a) and model of germ cell cycle progression and specification in the male germline (B). (A) Schematic of the distinct morphological stages of male gametophyte development in arabidopsis. Diploid pollen mother cells undergo meiotic division to produce a tetrad of haploid microspores. the released microspores undergo a highly asymmetric division to produce a bicellular pollen grain with a small germ cell engulfed within the cytoplasm of a large vegetative cell. Whilst the vegetative cell exits the cell cycle, the germ cell undergoes a further mitotic division to produce twin sperm cells. (B) a schematic model integrating the control of cell proliferation and sperm cell specification in male germline development of arabidopsis. after microspore division, the cell cycle inhibitors KrP6 and KrP7 are present in the newly formed germ cell. transient expression of FBL17 leads to the degradation of these KRPs, allowing CDKA/CYCD to phosphorylate RBR, thereby relieving RBR-mediated repression of the E2F/DP pathway and progression of the germ cell through S-phase. Gamete specification begins shortly after germ cell division, where the co-expression of DUO1 and DUO3 in the germ cell leads to the activation of common and distinct germline differentiation genes. Once S-phase is complete, the DuO1-dependent activation of the G2/m phase regulator CYCB1;1 promotes germ cell cycle progression and entry into mitosis. In parallel, DUO3 also controls G2/m transition, by an unknown mechanism that acts independently of cYcB1;1 expression. DUO1 and DUO3 therefore integrate germline differentiation with cell cycle progression. Ultimately, the cooperation of these parallel pathways results in a pair of fully differentiated sperm cells equipped with a complement of essential germline factors such as GcS1 that are required for successful gamete fusion.
Paper: A dynamic DUO of regulatory proteins coordinates gamete specification and germ cell mitosis in the angiosperm male germline. Lynette Brownfield, et al. Plant Signal Behav. 2009 Dec;4(12):1159-1162. PMC2819445, Figure 1
Pathway figure: Male gametophyte development and model of germ cell cycle progression and specification
